Organism: Homo sapiens
Source: DisGeNet, disease

Members (3):
GUCA1A, GUCY2D, PRPH2

Category: Central areolar choroidal sclerosis